APOBEC3G: pathway-derived functional interactions
Reactome functional interaction network. Organism: Homo sapiens.

- APOBEC3G acts on [catalysis, same complex, shared input] PPIA, RPS27A, UBA52, UBB, UBC.
- APOBEC3G inhibits (-) [inhibition, same complex, shared input] BANF1, HMGA1, PSIP1.
- APOBEC3G is acted on by [catalysis] ADRM1, PSMA1, PSMA2, PSMA3, PSMA4, PSMA5, PSMA6, PSMA7, PSMB1, PSMB2, PSMB3, PSMB4, PSMB5, PSMB6, PSMB7, PSMC1, PSMC2, PSMC3, PSMC4, PSMC5, PSMC6, PSMD1, PSMD11, PSMD12, PSMD13, PSMD14, PSMD2, PSMD3, PSMD6, PSMD7, PSMD8, SEM1.
- APOBEC3G is functionally linked, without direction, to [same complex, shared input] CUL5, ELOB, ELOC, RBX1.